Organism: Mus musculus
Source: miRTarBase
Content: experimentally tested microRNA to target interactions; genes are those of the organism named

Weak evidence from HITS-CLIP聽, PMID 24038734 (2):
Igfbp4, Slc35e2

microRNA: hsa-miR-564
